Banp (MGI:MGI:1889023)
GO-CAM causal activity model. Organism: Mus musculus.

Annotated activities:
- Banp acts causally upstream of or within protein localization to nucleus [direct assay: PMID 15701641]
- Banp acts causally upstream of or within negative regulation of protein catabolic process [direct assay: PMID 15701641]
- Banp has p53 binding [direct assay: PMID 15701641]
- Banp has protein binding; input Btg3 [physical interaction: PMID 10940556]
Other statements:
- Banp (located in nucleus) [direct assay: PMID 10940556]